One subsystem of OptFlux repository model iMH805_775, a genome-scale metabolic model of Saccharomyces cerevisiae: 14 reactions.

1. ADP-ribose 2,3-cyclic phosphodiesterase, EC 3.1.4.37
   2',3'-Cyclic AMP + H+ + H2O <-> Adenosine 2'-phosphate  (cytoplasm)
   Evidence: PMID 10734185

2. 2-deoxyglucose-6-phosphatase, EC 3.1.3.68
   2-Deoxy-D-glucose 6-phosphate + H2O <-> 2-Deoxy-D-glucose + Phosphate  (cytoplasm)
   Evidence: PMID 10960096

3. 2-deoxyglucose-6-phosphatase, EC 3.1.3.68
   2-Deoxy-D-glucose 6-phosphate + H2O <-> 2-Deoxy-D-glucose + Phosphate  (cytoplasm)
   Evidence: PMID 10960096

4. trans-aconitate 3-methyltransferase
   trans-Aconitate + S-Adenosyl-L-methionine <-> E-3-carboxyl-2-pentenedioate 5-methyl ester + S-Adenosyl-L-homocysteine  (cytoplasm)
   Evidence: PMID 15147181

5. HCO3 equilibration reaction
   CO2 + H2O <-> H+ + Bicarbonate  (cytoplasm)

6. HCO3 equilibration reaction
   CO2 + H2O <-> H+ + Bicarbonate  (mitochondrion)

7. HCO3 equilibrium reaction, nuclear
   CO2 + H2O <-> H+ + Bicarbonate  (nucleus)

8. hydrogen peroxide reductase (thioredoxin), EC 1.11.1.15
   Hydrogen peroxide + Reduced thioredoxin <-> 2 H2O + Oxidized thioredoxin  (cytoplasm)
   Evidence: PMID 15210711

9. hydrogen peroxide reductase (thioredoxin), EC 1.11.1.15
   Hydrogen peroxide + Reduced thioredoxin <-> 2 H2O + Oxidized thioredoxin  (cytoplasm)
   Evidence: PMID 15210711

10. hydrogen peroxide reductase (thioredoxin), mitochondrial, EC 1.11.1.15
   Hydrogen peroxide + Reduced thioredoxin <-> 2 H2O + Oxidized thioredoxin  (mitochondrion)
   Evidence: PMID 10821871

11. Thioredoxin, nuclear, EC 1.11.1.15
   Hydrogen peroxide + Reduced thioredoxin <-> 2 H2O + Oxidized thioredoxin  (nucleus)
   Evidence: PMID 12730197

12. Thioredoxin, nuclear, EC 1.11.1.15
   Hydrogen peroxide + Reduced thioredoxin <-> 2 H2O + Oxidized thioredoxin  (nucleus)
   Evidence: PMID 12730197

13. hydrogen peroxide reductase (thioredoxin), peroxisomal, EC 1.11.1.15
   Hydrogen peroxide + Reduced thioredoxin <-> 2 H2O + Oxidized thioredoxin  (peroxisome)
   Evidence: PMID 14640681

14. hydrogen peroxide reductase (thioredoxin), peroxisomal, EC 1.11.1.15
   Hydrogen peroxide + Reduced thioredoxin <-> 2 H2O + Oxidized thioredoxin  (peroxisome)
   Evidence: PMID 14640681

Subsystem: Other